One subsystem of OptFlux repository model iCyc792, a genome-scale metabolic model of an organism that the file does not name: 1 reaction and 2 genes.
The model file names no subsystems; reactions are grouped by the subsystem or pathway that their identifiers have in BiGG, VMH, KEGG or MetaCyc, so a group may be only a fragment of its pathway.

1. Penicillin hydrolase, EC 3.5.2.6
   H2O + Penam -> H+ + Penicilloic acid  (cytosol)
   Genes: PCC7424_0491 or PCC7424_1311

Genes: PCC7424_0491, PCC7424_1311

Subsystem: Penicillin and cephalosporin biosynthesis